Left side:
- glyphosate [glyphosate(1−)]: CHEBI:133673; formula C3H7NO5P, charge -1; SMILES O=C([O-])C[NH2+]CP(=O)([O-])O
- O2 [dioxygen]: CHEBI:15379; formula O2, charge 0; SMILES O=O
- H2O [water]: CHEBI:15377; formula H2O, charge 0; SMILES O
Right side:
- aminomethylphosphonate [(aminomethyl)phosphonate(1−)]: CHEBI:133674; formula CH5NO3P, charge -1; SMILES [NH3+]CP(=O)([O-])[O-]
- glyoxylate: CHEBI:36655; formula C2HO3, charge -1; SMILES O=CC(=O)[O-]
- H2O2 [hydrogen peroxide]: CHEBI:16240; formula H2O2, charge 0; SMILES OO
- H(+) [hydron]: CHEBI:15378; formula H, charge 1; SMILES [H+]
Reaction SMILES (left to right): O=C([O-])C[NH2+]CP(=O)([O-])O.O=O.[H]O[H]>>[NH3+]CP(=O)([O-])[O-].[H]C(=O)C(=O)[O-].[H]OO[H].[H+]
Status: approved, chemically balanced.

Enzymes curated in Swiss-Prot (2 proteins, 2 organisms):
- Bacillus licheniformis: thiO, Glycine oxidase (S5FMM4; experimental; PMID:26920475)
- Bacillus subtilis (strain 168): thiO, Glycine oxidase (O31616; experimental; PMID:19864430)

Literature: PMID:26920475, PMID:19864430

These participants make up RHEA:52740: glyphosate + O2 + H2O = aminomethylphosphonate + glyoxylate + H2O2 + H(+)
Cross-references: MetaCyc RXN-17951
